Organism: Homo sapiens
Source: HGNC, mainclass

Members (4):
1. DDX39B, SF1, U2AF1, U2AF2

Category: Spliceosomal E complex